Text mining of the figure suggests these Homo sapiens genes: PRKAR2B, PRKACG, RAC3, PRKAR2A, STK24, MAP2K6, PRKAR1A, PRKAR1B, RAC2, ARAF, RHOG, RAC1, HRAS, PAK3, PAK4, PAK1, PAK5, PIK3R6, AKT3, MAP2K4, MAP2K7, MAP3K9, MAP3K11, RAF1, BRAF, PAK6, PRKACA, PRKACB, ACTC1, ACTG1, ACTG2, MAP3K5, MAP3K6, CDC42, MAPK3, MAPK1, PIK3R4, GCK, MAPK9, KRAS, NRAS, MAPKAP1, BUB1B, MAP2K3, MAP3K1, MAP3K2, MAP3K4, PIK3R5, PIK3CG, MAP3K10, MAPK11, PAK2, MAP2K2, PIK3R3, ACTB, MAPK10, PIK3CD, MAP2K1, AKT1, AKT2, ACTA2, PIK3CA, PIK3CB, ACTA1, MAPK8

Caption: Parallelism between MAPK signalling cascades in yeast and in mammalian cells. In bold: proteins that functionally complement yeast mutants. In orange: proteins that are identical in yeast and mammalian pathways. In blue: proteins involved in the yeast phenotypes affected by GUP1 deletion. Pentagons refer to nodal proteins exerting multiple signalling, affecting positive or negatively many other proteins (star-type pathway). Required nomenclature disambiguation: PAK: P21 Activated Kinase; HPK: Histidine Protein Kinase (Sln1 is also a histidine-aspartate phosphotransferase/kinase); GCK: Germinal Center Kinase; MEKK4 = MTK1.
Paper: Yeast Gup1(2) Proteins Are Homologues of the Hedgehog Morphogens Acyltransferases HHAT(L): Facts and Implications. Cândida Lucas, et al. J Dev Biol. 2016 Dec;4(4):33. PMC5831804, Figure 2
Pathway figure: Parallelism between MAPK signalling cascades in yeast and in mammalian cells
